27-Hydroxylase Deficiency
Source: PathBank, through Pathway Commons. Organism: Homo sapiens.
The pairs below are inferred automatically from reactions and complexes. Any citations are for those, not for the pair itself.

Binary relations derived from the pathway's reactions:
ACOX2 catalyses a step that precedes the step catalysed by HSD17B4 [PMID 8387517, 8902629, 8943006, 9089413, 9271077, 10709654 and 3 more].
AKR1C4 catalyses a step that precedes the step catalysed by CYP27A1.
AKR1D1 catalyses a step that precedes the step catalysed by AKR1C4 [PMID 7508385, 11158055, 12543708, 12604236, 18624455]; CYP8B1.
BAAT catalyses a step that precedes the step catalysed by SLC27A5 [PMID 2037576, 8034703, 9153233, 10092594, 10479480, 10578051 and 18 more].
CYP27A1 catalyses a step that precedes the step catalysed by CYP7B1 [PMID 8443234, 8496670, 9215552, 9660774, 10588945, 11408283 and 8 more]; SLC27A5.
CYP46A1 catalyses a step that precedes the step catalysed by CYP39A1 [PMID 10377398, 10748047, 11969205, 14640697].
CYP7A1 catalyses a step that precedes the step catalysed by HSD3B7 [PMID 2384150, 9802883, 10588945, 11067870, 12093894, 12543708 and 2 more].
CYP7B1 catalyses a step that precedes the step catalysed by CYP27A1, CYP7A1; HSD3B7 [PMID 2384150, 9802883, 10588945, 11067870, 12093894, 12543708 and 1 more].
CYP8B1 catalyses a step that precedes the step catalysed by AKR1D1 [PMID 1400444, 7508385, 10051404, 12543708].
HSD17B4 catalyses a step that precedes the step catalysed by ACOX2 [PMID 7775433, 10407780, 11181649]; SCP2 [PMID 1679347, 1703300, 7487879, 8188243, 8656081, 8902629 and 12 more].
HSD3B7 catalyses a step that precedes the step catalysed by CYP8B1 [PMID 1400444, 10051404, 11067870, 12679481].
LIPA catalyses a step that precedes the step catalysed by CYP46A1, CYP7A1, CYP7B1.
CE(22:2(13Z,16Z)) is consumed under control of LIPA.
Coenzyme A is consumed under control of SCP2, SLC27A5.
acceptor is consumed under control of ACOX2 [PMID 8387517].
glycine is consumed under control of BAAT [PMID 11980911].
3alpha,7alpha-dihydroxy-5beta-cholestan-26-oyl-CoA is consumed under control of ACOX2 [PMID 8387517, 8943006].
choloyl-CoA is consumed under control of BAAT, SLC27A5.
taurine is consumed under control of BAAT [PMID 10884298, 11980911].
cholesterol is consumed under control of CH25H [PMID 9852097]; CYP46A1 [PMID 10377398, 11969205, 14640697, 19286353]; CYP7A1 [PMID 1175606, 2384150, 7925343, 11013305, 12093894, 12543708 and 3 more]; CYP7B1 [PMID 2384150, 12093894, 12543708].
Each of cholic acid, diphosphate(4-) is consumed under control of SLC27A5.
Each of 3alpha,7alpha,12alpha-trihydroxy-5beta-cholestan-26-al, 3alpha,7alpha-dihydroxy-5beta-cholestan-26-al, 5beta-cholestane-3alpha,7alpha,26-triol is consumed under control of CYP27A1 [PMID 1708392, 9660774].
5beta-cholestane-3alpha,7alpha,12alpha-triol is consumed under control of CYP27A1 [PMID 1708392, 2019602, 7915755, 8827518, 9660774, 16278884].
Each of 3alpha,7alpha-dihydroxy-5beta-cholestan-26-oic acid, 3alpha,7alpha,12alpha-trihydroxy-5beta-cholestan-26-oic acid is consumed under control of SLC27A5 [PMID 10479480, 10749848, 11980911].
5beta-cholestane-3alpha,7alpha,12alpha,26-tetrol is consumed under control of CYP27A1 [PMID 1708392, 9210654, 9660774].
hydrogen donor is consumed under control of CH25H [PMID 9852097].
Each of 7alpha-hydroxycholesterol, 7alpha,26-dihydroxycholesterol is consumed under control of HSD3B7 [PMID 11067870, 12679481].
7alpha-hydroxycholest-4-en-3-one is consumed under control of CYP8B1 [PMID 1400444, 10051404].
7alpha,12alpha-dihydroxy-5beta-cholestan-3-one is consumed under control of AKR1C4 [PMID 11158055, 12543708].
7alpha-hydroxy-5beta-cholestan-3-one is consumed under control of AKR1C4 [PMID 11158055, 12543708]; AKR1D1.
3alpha,7alpha,12alpha-trihydroxy-24-oxo-5beta-cholestan-26-oyl-CoA is consumed under control of ACOX2; SCP2 [PMID 1703300, 10706581, 12543708].
Each of 3alpha,7alpha-dihydroxy-5beta-cholest-24-enoyl-CoA, 3alpha,7alpha,24-trihydroxy-5beta-cholestan-26-oyl-CoA, 3alpha,7alpha,12alpha-trihydroxy-5beta-cholest-24-en-26-oyl-CoA is consumed under control of HSD17B4 [PMID 8902629, 16766224].
3alpha,7alpha,12alpha,24-tetrahydroxy-5beta-cholestan-26-oyl-CoA is consumed under control of HSD17B4.
5beta-cholestane-3alpha,7alpha-diol is consumed under control of CYP27A1 [PMID 1708392, 2019602, 9660774, 11454857].
7alpha,12alpha-dihydroxycholest-4-en-3-one is consumed under control of AKR1D1 [PMID 7508385, 12543708].
chenodeoxycholoyl-CoA is consumed under control of BAAT [PMID 10817395, 10944470, 11454857, 11673457, 11980911]; SLC27A5.
(24S)-24-hydroxycholesterol is consumed under control of CYP39A1 [PMID 10748047].
25-hydroxycholesterol is consumed under control of CYP7B1 [PMID 9802883, 10588945, 18252231, 18855023, 19439420, 21214876].
(25R)-cholest-5-ene-3beta,26-diol is consumed under control of CYP27A1, CYP7A1, CYP7B1.
3beta-hydroxycholest-5-en-26-oic acid is consumed under control of CYP7B1.
3beta,7alpha-Dihydroxy-5-cholestenoate is consumed under control of HSD3B7.
CE(22:2(13Z,16Z)) is used to produce cholesterol, hexadecanoic acid.
Coenzyme A is used to produce 3alpha,7alpha,12alpha-trihydroxy-24-oxo-5beta-cholestan-26-oyl-CoA, 3alpha,7alpha-dihydroxy-5beta-cholestan-26-oyl-CoA, choloyl-CoA, propionyl-CoA.
acceptor is used to produce 3alpha,7alpha,12alpha-trihydroxy-5beta-cholest-24-en-26-oyl-CoA, electron donor.
glycine is used to produce Coenzyme A, glycochenodeoxycholic acid; glycocholate [PMID 3741411, 6884990, 10884298, 12239217, 12543708, 15026425].
3alpha,7alpha-dihydroxy-5beta-cholestan-26-oyl-CoA is used to produce 3alpha,7alpha-dihydroxy-5beta-cholest-24-enoyl-CoA [PMID 8387517, 8943006].
choloyl-CoA is used to produce ATP, Coenzyme A, cholic acid, glycocholate, taurocholic acid.
taurine is used to produce Coenzyme A, taurochenodeoxycholic acid, taurocholic acid.
cholesterol is used to produce (25R)-cholest-5-ene-3beta,26-diol, hydrogen acceptor; 7alpha-hydroxycholesterol [PMID 2384150, 12093894, 12543708]; (24S)-24-hydroxycholesterol [PMID 10377398, 11969205, 14640697]; 25-hydroxycholesterol [PMID 9852097].
cholic acid is used to produce chenodeoxycholic acid.
3alpha,7alpha,12alpha-trihydroxy-5beta-cholestan-26-al is used to produce 3alpha,7alpha,12alpha-trihydroxy-5beta-cholestan-26-oic acid [PMID 1591235, 1708392, 5723340, 5914340, 9660774].
5beta-cholestane-3alpha,7alpha,12alpha-triol is used to produce 5beta-cholestane-3alpha,7alpha,12alpha,26-tetrol [PMID 271969, 1591235, 1708392, 2019602, 4026854, 7077149 and 1 more].
3alpha,7alpha-dihydroxy-5beta-cholestan-26-oic acid is used to produce 3alpha,7alpha-dihydroxy-5beta-cholestan-26-oyl-CoA [PMID 10479480, 10749848, 11980911].
5beta-cholestane-3alpha,7alpha,12alpha,26-tetrol is used to produce 3alpha,7alpha,12alpha-trihydroxy-5beta-cholestan-26-al [PMID 1708392, 9660774]; 5beta-cyprinol sulfate.
hydrogen donor is used to produce 25-hydroxycholesterol, hydrogen acceptor.
7alpha-hydroxycholesterol is used to produce 7alpha-hydroxycholest-4-en-3-one [PMID 11067870, 12679481].
7alpha-hydroxycholest-4-en-3-one is used to produce 7alpha,12alpha-dihydroxycholest-4-en-3-one [PMID 1400444, 10051404].
diphosphate(4-) is used to produce ATP, Coenzyme A, cholic acid.
Each of 3alpha,7alpha,12alpha-trihydroxy-5beta-cholestan-26-oic acid, 3alpha,7alpha,12alpha,24-tetrahydroxy-5beta-cholestan-26-oyl-CoA is used to produce 3alpha,7alpha,12alpha-trihydroxy-24-oxo-5beta-cholestan-26-oyl-CoA.
7alpha,26-dihydroxycholesterol is used to produce 7 α,26-Dihydroxy-4-cholesten-3-one.
7alpha,12alpha-dihydroxy-5beta-cholestan-3-one is used to produce 5beta-cholestane-3alpha,7alpha,12alpha-triol [PMID 1591235, 3459552, 11158055, 12543708].
7alpha-hydroxy-5beta-cholestan-3-one is used to produce 7alpha-hydroxycholest-4-en-3-one; 5beta-cholestane-3alpha,7alpha-diol [PMID 1554355, 1591235, 3459552, 11158055, 12543708].
3alpha,7alpha,12alpha-trihydroxy-24-oxo-5beta-cholestan-26-oyl-CoA is used to produce 3alpha,7alpha,12alpha-trihydroxy-5beta-cholest-24-en-26-oyl-CoA, choloyl-CoA, electron donor; propionyl-CoA [PMID 1703300, 10706581, 12543708].
3alpha,7alpha-dihydroxy-5beta-cholest-24-enoyl-CoA is used to produce 3alpha,7alpha,24-trihydroxy-5beta-cholestan-26-oyl-CoA [PMID 8902629, 11181649, 16766224].
3alpha,7alpha,24-trihydroxy-5beta-cholestan-26-oyl-CoA is used to produce chenodeoxycholoyl-CoA.
3alpha,7alpha-dihydroxy-5beta-cholestan-26-al is used to produce 3alpha,7alpha-dihydroxy-5beta-cholestan-26-oic acid [PMID 1708392, 8155713, 9538213, 9660774, 11182138].
3alpha,7alpha,12alpha-trihydroxy-5beta-cholest-24-en-26-oyl-CoA is used to produce 3alpha,7alpha,12alpha,24-tetrahydroxy-5beta-cholestan-26-oyl-CoA [PMID 11330072].
5beta-cholestane-3alpha,7alpha-diol is used to produce 5beta-cholestane-3alpha,7alpha,26-triol [PMID 1708392, 2019602, 9660774].
7alpha,12alpha-dihydroxycholest-4-en-3-one is used to produce 7alpha,12alpha-dihydroxy-5beta-cholestan-3-one [PMID 7508385, 12543708].
5beta-cholestane-3alpha,7alpha,26-triol is used to produce 3alpha,7alpha-dihydroxy-5beta-cholestan-26-al [PMID 1708392, 5487878, 6338006, 6379302, 9660774].
chenodeoxycholoyl-CoA is used to produce chenodeoxycholic acid, glycochenodeoxycholic acid, glycocholate, taurochenodeoxycholic acid.
(24S)-24-hydroxycholesterol is used to produce 24R-cholest-5-en-3beta,7-alpha,24-triol.
25-hydroxycholesterol is used to produce 7alpha,25-dihydroxycholesterol [PMID 10588945].
(25R)-cholest-5-ene-3beta,26-diol is used to produce 3beta-hydroxycholest-5-en-26-oic acid, 7alpha,26-dihydroxycholesterol.
3beta-hydroxycholest-5-en-26-oic acid is used to produce 3beta,7alpha-Dihydroxy-5-cholestenoate.
3beta,7alpha-Dihydroxy-5-cholestenoate is used to produce 7alpha-hydroxy-3-oxo-4-cholestenoic acid.
ACOX2 controls production of electron donor; 3alpha,7alpha-dihydroxy-5beta-cholest-24-enoyl-CoA [PMID 8387517, 8943006]; 3alpha,7alpha,12alpha-trihydroxy-5beta-cholest-24-en-26-oyl-CoA [PMID 8387517, 8943006, 10709654].
AKR1C4 controls production of 5beta-cholestane-3alpha,7alpha,12alpha-triol, 5beta-cholestane-3alpha,7alpha-diol [PMID 11158055, 12543708].
AKR1D1 controls production of 7alpha-hydroxycholest-4-en-3-one; 7alpha,12alpha-dihydroxy-5beta-cholestan-3-one [PMID 7508385, 12543708].
BAAT controls production of Coenzyme A, glycochenodeoxycholic acid, taurocholic acid; glycocholate, taurochenodeoxycholic acid [PMID 2037576, 8034703, 10884298, 11980911, 12543708, 12663868 and 1 more].
CH25H controls production of hydrogen acceptor; 25-hydroxycholesterol [PMID 9852097].
CYP27A1 controls production of 3alpha,7alpha,12alpha-trihydroxy-5beta-cholestan-26-al, 3alpha,7alpha-dihydroxy-5beta-cholestan-26-al, 3alpha,7alpha-dihydroxy-5beta-cholestan-26-oic acid [PMID 1708392, 9660774]; 5beta-cholestane-3alpha,7alpha,12alpha,26-tetrol, 5beta-cholestane-3alpha,7alpha,26-triol [PMID 1708392, 2019602, 9660774]; 3alpha,7alpha,12alpha-trihydroxy-5beta-cholestan-26-oic acid [PMID 1708392, 9210654, 9660774]; 3beta-hydroxycholest-5-en-26-oic acid [PMID 8078928, 9215552, 9660774, 14622972].
CYP39A1 controls production of 24R-cholest-5-en-3beta,7-alpha,24-triol.
CYP46A1 controls production of (24S)-24-hydroxycholesterol [PMID 10377398, 11969205, 14640697, 19286353].
CYP7A1 controls production of 7alpha-hydroxycholesterol [PMID 2384150, 12093894, 12543708, 21147774]; 7alpha,26-dihydroxycholesterol [PMID 9802883, 10588945].
CYP7B1 controls production of 7alpha,26-dihydroxycholesterol [PMID 9802883, 10588945]; 7alpha,25-dihydroxycholesterol [PMID 10588945]; (25R)-cholest-5-ene-3beta,26-diol, 3beta,7alpha-Dihydroxy-5-cholestenoate.
CYP8B1 controls production of 7alpha,12alpha-dihydroxycholest-4-en-3-one [PMID 1400444, 10051404].
HSD17B4 controls production of 3alpha,7alpha,12alpha-trihydroxy-24-oxo-5beta-cholestan-26-oyl-CoA, 3alpha,7alpha,24-trihydroxy-5beta-cholestan-26-oyl-CoA [PMID 8902629, 16766224]; 3alpha,7alpha,12alpha,24-tetrahydroxy-5beta-cholestan-26-oyl-CoA, chenodeoxycholoyl-CoA.
HSD3B7 controls production of 7 α,26-Dihydroxy-4-cholesten-3-one, 7alpha-hydroxy-3-oxo-4-cholestenoic acid; 7alpha-hydroxycholest-4-en-3-one [PMID 11067870, 12679481].
LIPA controls production of cholesterol, hexadecanoic acid.
SCP2 controls production of choloyl-CoA; propionyl-CoA [PMID 1703300, 8656081, 9245689, 10706581, 11734571, 12543708 and 1 more].
SLC27A5 controls production of 3alpha,7alpha,12alpha-trihydroxy-24-oxo-5beta-cholestan-26-oyl-CoA, ATP, Coenzyme A, chenodeoxycholic acid, cholic acid; 3alpha,7alpha-dihydroxy-5beta-cholestan-26-oyl-CoA [PMID 10479480, 10749848, 11980911].
Coenzyme A reacts with 3alpha,7alpha,12alpha-trihydroxy-24-oxo-5beta-cholestan-26-oyl-CoA, 3alpha,7alpha,12alpha-trihydroxy-5beta-cholestan-26-oic acid, 3alpha,7alpha-dihydroxy-5beta-cholestan-26-oic acid.
acceptor reacts with 3alpha,7alpha,12alpha-trihydroxy-24-oxo-5beta-cholestan-26-oyl-CoA.
glycine reacts with choloyl-CoA; chenodeoxycholoyl-CoA [PMID 6884990, 12810727].
choloyl-CoA reacts with diphosphate(4-), taurine.
taurine reacts with chenodeoxycholoyl-CoA [PMID 11980911].
cholesterol reacts with hydrogen donor.
cholic acid reacts with chenodeoxycholoyl-CoA.

Genes (16): ACOX2, AKR1C4, AKR1D1, BAAT, CH25H, CYP27A1, CYP39A1, CYP46A1, CYP7A1, CYP7B1, CYP8B1, HSD17B4, HSD3B7, LIPA, SCP2, SLC27A5
Small molecules (51): (24S)-24-hydroxycholesterol; (25R)-cholest-5-ene-3beta,26-diol; 24R-cholest-5-en-3beta,7-alpha,24-triol; 25-hydroxycholesterol; 3alpha,7alpha,12alpha,24-tetrahydroxy-5beta-cholestan-26-oyl-CoA; 3alpha,7alpha,12alpha-trihydroxy-24-oxo-5beta-cholestan-26-oyl-CoA; 3alpha,7alpha,12alpha-trihydroxy-5beta-cholest-24-en-26-oyl-CoA; 3alpha,7alpha,12alpha-trihydroxy-5beta-cholestan-26-al; 3alpha,7alpha,12alpha-trihydroxy-5beta-cholestan-26-oic acid; 3alpha,7alpha,24-trihydroxy-5beta-cholestan-26-oyl-CoA; 3alpha,7alpha-dihydroxy-5beta-cholest-24-enoyl-CoA; 3alpha,7alpha-dihydroxy-5beta-cholestan-26-al; 3alpha,7alpha-dihydroxy-5beta-cholestan-26-oic acid; 3alpha,7alpha-dihydroxy-5beta-cholestan-26-oyl-CoA; 3beta,7alpha-Dihydroxy-5-cholestenoate; 3beta-hydroxycholest-5-en-26-oic acid; 5beta-cholestane-3alpha,7alpha,12alpha,26-tetrol; 5beta-cholestane-3alpha,7alpha,12alpha-triol; 5beta-cholestane-3alpha,7alpha,26-triol; 5beta-cholestane-3alpha,7alpha-diol; 5beta-cyprinol sulfate; 7 α,26-Dihydroxy-4-cholesten-3-one; 7alpha,12alpha-dihydroxy-5beta-cholestan-3-one; 7alpha,12alpha-dihydroxycholest-4-en-3-one; 7alpha,25-dihydroxycholesterol; 7alpha,26-dihydroxycholesterol; 7alpha-hydroxy-3-oxo-4-cholestenoic acid; 7alpha-hydroxy-5beta-cholestan-3-one; 7alpha-hydroxycholest-4-en-3-one; 7alpha-hydroxycholesterol; ATP; CE(22:2(13Z,16Z)); Coenzyme A; acceptor; chenodeoxycholic acid; chenodeoxycholoyl-CoA; cholesterol; cholic acid; choloyl-CoA; diphosphate(4-); electron donor; glycine; glycochenodeoxycholic acid; glycocholate; hexadecanoic acid; hydrogen acceptor; hydrogen donor; propionyl-CoA; taurine; taurochenodeoxycholic acid; taurocholic acid